# IolR regulon

Organism: Mycobacterium flavescens PYR-GCK
Source: RegPrecise 3
Regulator type: Transcription factor
Size: 9 genes in 3 operons
Method: comparative genomics reconstruction; positions are relative to the first gene's start codon

Regulated operons:
Operon iolR
  Site: ACTTTGTCCTGACATTCT at -84 (score 5.4)
  iolR (Mflv_2603): Inositol utilization transcriptional regulator, GntR family
Operon iolTA-iolTB-iolTC
  Site: CTAATGTCAGGACAAACT at -129 (score 5.3)
  iolTA (Mflv_2605): Inositol ABC transport system sugar-binding protein
  iolTB (Mflv_2606): Inositol ABC transport system permease protein
  iolTC (Mflv_2607): Inositol ABC transport system ATP-binding protein
Operon iolC-iolJ-iolB-iolD-iolG
  Site: AGAATGTCAGGACAAAGT at -88 (score 5.4)
  iolC (Mflv_2602): 5-keto-2-deoxygluconokinase (EC 2.7.1.92)
  iolJ (Mflv_2601): 5-keto-2-deoxy-D-gluconate-6 phosphate aldolase (EC 4.1.2.29)
  iolB (Mflv_2600): 5-deoxy-glucuronate isomerase (EC 5.3.1.-)
  iolD (Mflv_2599): Epi-inositol hydrolase (EC 3.7.1.-)
  iolG (Mflv_2598): Myo-inositol 2-dehydrogenase (EC 1.1.1.18)

Biological process: Inositol utilization
Regulator family: GntR/Others
Regulator locus tag: Mflv_2603
Regulog: IolR - Mycobacteriaceae
